# ISL1
Organism: Homo sapiens
Identifier: P61371
Protein name: Insulin gene enhancer protein ISL-1

Regulation collected from pathway and interaction resources:
- CDK1 (Cyclin-dependent kinase 1) acts on ISL1 [PhosphoSite, REACH, Sparser; PMID 33962568, 34329593]
- LHX3 (LIM/homeobox protein Lhx3) activates ISL1 [HPRD, SIGNOR, SPIKE; PMID 9452425]
- Signalling regulators without a cited paper, each acts on ISL1: MAPK13, MAPK14 [PhosphoSite]
- CTNNB1 (Catenin beta-1) represses transcription of ISL1 [GOA; PMID 23270756]
- PAX4 (Paired box protein Pax-4) induces transcription of ISL1 [TRRUST, DoRothEA confidence D; PMID 15161765]
- POU2F1 (POU domain, class 2, transcription factor 1) induces transcription of ISL1 [ExTRI, NTNU.Curated, Pavlidis2021; PMID 20960024]
- SOX2 (Transcription factor SOX-2) represses transcription of ISL1 [JASPAR, TRRUST, DoRothEA confidence A; PMID 20739473]
- hsa-miR-128a targets the mRNA of ISL1 [miRTarBase; PMID 24055866]
- Phosphorylation at Ser269 by CDK1 [PhosphoSite, REACH, Sparser; PMID 33962568]; MAPK14 [PhosphoSite]; MAPK13 [PhosphoSite]
- Binding partners, no direction known: LDB1 [HPRD, HuRI; PMID 9452425]; LHX4 [HINT, IntAct, Lit-BM-17; PMID 33961781, 20211142, 31515488, 26186194]; LMO2 [HPRD, SPIKE; PMID 9452425, 16189514]; LMX1A [HPRD, SPIKE; PMID 9452425]; SSBP4 [HINT, IntAct, Lit-BM-17; PMID 33961781, 20211142, 26186194]; SYNGAP1 [HINT, IntAct; PMID 36950384, 37207277]; ZNF511 [HuRI, IntAct; PMID 25416956, 31515488, 32296183]

Intercellular roles and location: intracellular